A KEGG ortholog group

This ortholog is alpha-toxin.
KEGG ortholog K29234
Symbol: at
